isomaltulose synthase (EC 5.4.99.11): catalytic mechanism

Isomaltulose synthase (PalI), also known as sucrose isomerase, catalyses the isomerisation of sucrose to produce isomaltulose (alpha-D-glucosylpyranosyl-1,6-D-fructofuranose) and trehalulose (alpha-D-glucosylpyranosyl-1,1-D-fructofuranose) as the main products with residual amounts of glucose and fructose isomaltulose and trehalulose, two functional isomers of sucrose, have been suggested as non-cariogenic alternatives to sucrose and are widely used in health products and the food industry.
Reference protein: Isomaltulose synthase, palI (Q8KR84) of Klebsiella variicola
Reaction: sucrose (CHEBI:17992) => 6-O-alpha-D-glucopyranosyl-D-fructofuranose (CHEBI:18394)

Mechanism proposal 1 (rating 3 of 3): Glu295 protonates the oxygen atom of the glycosidic link, in concert with the nucleophile Asp241 attacking at C1, yielding a molecule of fructose and a glucose-enzyme complex. Sucrose then attacks at C1 with the C6 hydroxyl group, displacing Asp241 to form Isomatulose.
Step 1. There is nucleophilic attack from Asp 241 on the C1 atom of the glucose component, this is in concert with oxygen of the glycosidic link being protonated by Glu 295. This results in the link being broken in an SN2 reaction and an enzyme bound intermediate being formed.
Step 2. There is a second SN2 reaction where C6 hydroxyl of the fructose attacks C1 of the Asp-glucose intermediate. This results in a new glycosidic linkage and the formation of Isomaltulose.
Chemical components: intermediate terminated, overall product formed, bimolecular nucleophilic substitution, overall reactant used, intermediate formation, proton transfer
References: Isomaltulose Synthase (PalI) of Klebsiella sp. LX3: CRYSTAL STRUCTURE AND IMPLICATION OF MECHANISM (PMID:12819210)

Catalytic residues:
- Glu295 (Glu295 in PDB 1m53 chain A, CATH 3.20.20.80): proton donor
- Asp241 (Asp241 in PDB 1m53 chain A, CATH 3.20.20.80): nucleofuge, nucleophile
